Curated chemical-gene interactions, Comparative Toxicogenomics Database (part 8 of 21)
Organism: Homo sapiens

- [[sodium arsenite results in increased abundance of Arsenic] co-treated with [manganese chloride results in increased abundance of the compound]] results in increased expression of GTF2E1 mRNA (PMID 39836092)
- [[sodium arsenite results in increased abundance of Arsenic] co-treated with [manganese chloride results in increased abundance of the compound]] results in decreased expression of GTF2IRD1 mRNA (PMID 39836092)
- [[sodium arsenite results in increased abundance of Arsenic] co-treated with [manganese chloride results in increased abundance of the compound]] results in increased expression of GTF3C3 mRNA (PMID 39836092)
- [[sodium arsenite results in increased abundance of Arsenic] co-treated with [manganese chloride results in increased abundance of the compound]] results in increased expression of GTF3C6 mRNA (PMID 39836092)
- [[sodium arsenite results in increased abundance of Arsenic] co-treated with [manganese chloride results in increased abundance of the compound]] results in increased expression of GTPBP4 mRNA (PMID 39836092)
- [[sodium arsenite results in increased abundance of Arsenic] co-treated with [manganese chloride results in increased abundance of the compound]] results in decreased expression of GTSE1 mRNA (PMID 39836092)
- the compound results in increased activity of [GUCY1A1 protein binds to GUCY1B1 protein] (PMID 22171090)
- [[sodium arsenite results in increased abundance of Arsenic] co-treated with [manganese chloride results in increased abundance of the compound]] results in decreased expression of GULP1 mRNA (PMID 39836092)
- [[sodium arsenite results in increased abundance of Arsenic] co-treated with [manganese chloride results in increased abundance of the compound]] results in decreased expression of GUSBP2 mRNA (PMID 39836092)
- [[sodium arsenite results in increased abundance of Arsenic] co-treated with [manganese chloride results in increased abundance of the compound]] results in decreased expression of GXYLT2 mRNA (PMID 39836092)
- [[sodium arsenite results in increased abundance of Arsenic] co-treated with [manganese chloride results in increased abundance of the compound]] results in decreased expression of GYG2 mRNA (PMID 39836092)
- [manganese chloride results in increased abundance of the compound] which results in decreased expression of GYPC mRNA (PMID 39836092)
- [manganese chloride results in increased abundance of the compound] which results in increased expression of GYS1 mRNA (PMID 39836092)
- [[sodium arsenite results in increased abundance of Arsenic] co-treated with [manganese chloride results in increased abundance of the compound]] results in increased expression of GYS1 mRNA (PMID 39836092)
- [[sodium arsenite results in increased abundance of Arsenic] co-treated with [manganese chloride results in increased abundance of the compound]] results in decreased expression of GZMB mRNA (PMID 39836092)
- [[sodium arsenite results in increased abundance of Arsenic] co-treated with [manganese chloride results in increased abundance of the compound]] results in decreased expression of H1-0 mRNA (PMID 39836092)
- [[sodium arsenite results in increased abundance of Arsenic] co-treated with [manganese chloride results in increased abundance of the compound]] results in decreased expression of H1-6 mRNA (PMID 39836092)
- [[sodium arsenite results in increased abundance of Arsenic] co-treated with [manganese chloride results in increased abundance of the compound]] results in decreased expression of H2AC12 mRNA (PMID 39836092)
- [[sodium arsenite results in increased abundance of Arsenic] co-treated with [manganese chloride results in increased abundance of the compound]] results in decreased expression of H2AC4 mRNA (PMID 39836092)
- [manganese chloride results in increased abundance of the compound] which results in increased expression of H2AJ mRNA (PMID 39836092)
- [[sodium arsenite results in increased abundance of Arsenic] co-treated with [manganese chloride results in increased abundance of the compound]] results in decreased expression of H2BC17 mRNA (PMID 39836092)
- [manganese chloride results in increased abundance of the compound] which results in increased expression of H3-5 mRNA (PMID 39836092)
- [[sodium arsenite results in increased abundance of Arsenic] co-treated with [manganese chloride results in increased abundance of the compound]] results in increased expression of H3-5 mRNA (PMID 39836092)
- [[sodium arsenite results in increased abundance of Arsenic] co-treated with [manganese chloride results in increased abundance of the compound]] results in increased expression of H3C8 mRNA (PMID 39836092)
- [[sodium arsenite results in increased abundance of Arsenic] co-treated with [manganese chloride results in increased abundance of the compound]] results in decreased expression of H4C1 mRNA (PMID 39836092)
- [[sodium arsenite results in increased abundance of Arsenic] co-treated with [manganese chloride results in increased abundance of the compound]] results in decreased expression of H6PD mRNA (PMID 39836092)
- [[sodium arsenite results in increased abundance of Arsenic] co-treated with [manganese chloride results in increased abundance of the compound]] results in increased expression of HAP1 mRNA (PMID 39836092)
- [manganese chloride results in increased abundance of the compound] which results in increased expression of HARS2 mRNA (PMID 39836092)
- [manganese chloride results in increased abundance of the compound] which results in increased expression of HAUS1 mRNA (PMID 39836092)
- [manganese chloride results in increased abundance of the compound] which results in decreased expression of HAX1 mRNA (PMID 39836092)
- [[sodium arsenite results in increased abundance of Arsenic] co-treated with [manganese chloride results in increased abundance of the compound]] results in increased expression of HBEGF mRNA (PMID 39836092)
- [[sodium arsenite results in increased abundance of Arsenic] co-treated with [manganese chloride results in increased abundance of the compound]] results in decreased expression of HBP1 mRNA (PMID 39836092)
- [[sodium arsenite results in increased abundance of Arsenic] co-treated with [manganese chloride results in increased abundance of the compound]] results in increased expression of HCN2 mRNA (PMID 39836092)
- Hesperidin inhibits the reaction [[manganese chloride results in increased abundance of the compound] promotes the reaction [YY1 protein binds to HDAC1 protein]] (PMID 34800614)
- [manganese chloride results in increased abundance of the compound] promotes the reaction [YY1 protein binds to HDAC1 protein] (PMID 34800614)
- [manganese chloride results in increased abundance of the compound] promotes the reaction [YY1 protein binds to HDAC3 protein] (PMID 34800614)
- silmitasertib inhibits the reaction [[manganese chloride results in increased abundance of the compound] promotes the reaction [YY1 protein binds to HDAC3 protein]] (PMID 34800614)
- [manganese chloride results in increased abundance of the compound] which results in decreased expression of HDAC6 mRNA (PMID 39836092)
- [[sodium arsenite results in increased abundance of Arsenic] co-treated with [manganese chloride results in increased abundance of the compound]] results in decreased expression of HDAC6 mRNA (PMID 39836092)
- [manganese chloride results in increased abundance of the compound] which results in decreased expression of HEATR5B mRNA (PMID 39836092)
- [[sodium arsenite results in increased abundance of Arsenic] co-treated with [manganese chloride results in increased abundance of the compound]] results in decreased expression of HEATR6 mRNA (PMID 39836092)
- [[sodium arsenite results in increased abundance of Arsenic] co-treated with [manganese chloride results in increased abundance of the compound]] results in decreased expression of HECW2 mRNA (PMID 39836092)
- [[sodium arsenite results in increased abundance of Arsenic] co-treated with [manganese chloride results in increased abundance of the compound]] results in decreased expression of HEG1 mRNA (PMID 39836092)
- [[sodium arsenite results in increased abundance of Arsenic] co-treated with [manganese chloride results in increased abundance of the compound]] results in decreased expression of HELLS mRNA (PMID 39836092)
- [manganese chloride results in increased abundance of the compound] which results in decreased expression of HEMK1 mRNA (PMID 39836092)
- [manganese chloride results in increased abundance of the compound] which results in decreased expression of HERC2 mRNA (PMID 39836092)
- [[sodium arsenite results in increased abundance of Arsenic] co-treated with [manganese chloride results in increased abundance of the compound]] results in decreased expression of HERC2 mRNA (PMID 39836092)
- [[sodium arsenite results in increased abundance of Arsenic] co-treated with [manganese chloride results in increased abundance of the compound]] results in increased expression of HERC3 mRNA (PMID 39836092)
- [[sodium arsenite results in increased abundance of Arsenic] co-treated with [manganese chloride results in increased abundance of the compound]] results in decreased expression of HES1 mRNA (PMID 39836092)
- [manganese chloride results in increased abundance of the compound] which results in decreased expression of HEXA mRNA (PMID 39836092)
- [[sodium arsenite results in increased abundance of Arsenic] co-treated with [manganese chloride results in increased abundance of the compound]] results in decreased expression of HEXA mRNA (PMID 39836092)
- [[sodium arsenite results in increased abundance of Arsenic] co-treated with [manganese chloride results in increased abundance of the compound]] results in decreased expression of HEXIM1 mRNA (PMID 39836092)
- [[sodium arsenite results in increased abundance of Arsenic] co-treated with [manganese chloride results in increased abundance of the compound]] results in decreased expression of HGSNAT mRNA (PMID 39836092)
- [[sodium arsenite results in increased abundance of Arsenic] co-treated with [manganese chloride results in increased abundance of the compound]] results in increased expression of HHEX mRNA (PMID 39836092)
- [[sodium arsenite results in increased abundance of Arsenic] co-treated with [manganese chloride results in increased abundance of the compound]] results in decreased expression of HHIP mRNA (PMID 39836092)
- [[sodium arsenite results in increased abundance of Arsenic] co-treated with [manganese chloride results in increased abundance of the compound]] results in decreased expression of HIBADH mRNA (PMID 39836092)
- the compound results in increased expression of and results in increased activity of HIF1A protein (PMID 16386771)
- [[sodium arsenite results in increased abundance of Arsenic] co-treated with [manganese chloride results in increased abundance of the compound]] results in decreased expression of HIP1 mRNA (PMID 39836092)
- [[sodium arsenite results in increased abundance of Arsenic] co-treated with [manganese chloride results in increased abundance of the compound]] results in decreased expression of HIPK1 mRNA (PMID 39836092)
- [manganese chloride results in increased abundance of the compound] which results in decreased expression of HIPK2 mRNA (PMID 39836092)
- [[sodium arsenite results in increased abundance of Arsenic] co-treated with [manganese chloride results in increased abundance of the compound]] results in decreased expression of HIVEP1 mRNA (PMID 39836092)
- [manganese chloride results in increased abundance of the compound] which results in decreased expression of HIVEP2 mRNA (PMID 39836092)
- [[sodium arsenite results in increased abundance of Arsenic] co-treated with [manganese chloride results in increased abundance of the compound]] results in increased expression of HK2 mRNA (PMID 39836092)
- [[sodium arsenite results in increased abundance of Arsenic] co-treated with [manganese chloride results in increased abundance of the compound]] results in decreased expression of HLTF mRNA (PMID 39836092)
- [[sodium arsenite results in increased abundance of Arsenic] co-treated with [manganese chloride results in increased abundance of the compound]] results in decreased expression of HMCES mRNA (PMID 39836092)
- [[sodium arsenite results in increased abundance of Arsenic] co-treated with [manganese chloride results in increased abundance of the compound]] results in decreased expression of HMGB2 mRNA (PMID 39836092)
- [[sodium arsenite results in increased abundance of Arsenic] co-treated with [manganese chloride results in increased abundance of the compound]] results in decreased expression of HMGCR mRNA (PMID 39836092)
- [[sodium arsenite results in increased abundance of Arsenic] co-treated with [manganese chloride results in increased abundance of the compound]] results in decreased expression of HMGCS1 mRNA (PMID 39836092)
- [manganese chloride results in increased abundance of the compound] which results in decreased expression of HMGXB3 mRNA (PMID 39836092)
- [manganese chloride results in increased abundance of the compound] which results in increased expression of HMOX1 mRNA (PMID 38503349)
- [[sodium arsenite results in increased abundance of Arsenic] co-treated with [manganese chloride results in increased abundance of the compound]] results in increased expression of HMOX1 mRNA (PMID 39836092)
- [[sodium arsenite results in increased abundance of Arsenic] co-treated with [manganese chloride results in increased abundance of the compound]] results in increased expression of HNRNPCL1 mRNA (PMID 39836092)
- [[sodium arsenite results in increased abundance of Arsenic] co-treated with [manganese chloride results in increased abundance of the compound]] results in increased expression of HOMER1 mRNA (PMID 39836092)
- [[sodium arsenite results in increased abundance of Arsenic] co-treated with [manganese chloride results in increased abundance of the compound]] results in decreased expression of HOMER2 mRNA (PMID 39836092)
- [manganese chloride results in increased abundance of the compound] which results in increased expression of HOMEZ mRNA (PMID 39836092)
- [[sodium arsenite results in increased abundance of Arsenic] co-treated with [manganese chloride results in increased abundance of the compound]] results in decreased expression of HOXA13 mRNA (PMID 39836092)
- [[sodium arsenite results in increased abundance of Arsenic] co-treated with [manganese chloride results in increased abundance of the compound]] results in decreased expression of HOXA5 mRNA (PMID 39836092)
- [[sodium arsenite results in increased abundance of Arsenic] co-treated with [manganese chloride results in increased abundance of the compound]] results in decreased expression of HOXD3 mRNA (PMID 39836092)
- [manganese chloride results in increased abundance of the compound] which results in decreased expression of HPS5 mRNA (PMID 39836092)
- [[sodium arsenite results in increased abundance of Arsenic] co-treated with [manganese chloride results in increased abundance of the compound]] results in decreased expression of HPS5 mRNA (PMID 39836092)
- [[sodium arsenite results in increased abundance of Arsenic] co-treated with [manganese chloride results in increased abundance of the compound]] results in increased expression of HS3ST3A1 mRNA (PMID 39836092)
- [[sodium arsenite results in increased abundance of Arsenic] co-treated with [manganese chloride results in increased abundance of the compound]] results in increased expression of HS3ST3B1 mRNA (PMID 39836092)
- [[sodium arsenite results in increased abundance of Arsenic] co-treated with [manganese chloride results in increased abundance of the compound]] results in decreased expression of HS6ST1 mRNA (PMID 39836092)
- [manganese chloride results in increased abundance of the compound] which results in increased expression of HSD17B11 mRNA (PMID 39836092)
- [manganese chloride results in increased abundance of the compound] which results in increased expression of HSDL2 mRNA (PMID 39836092)
- [[sodium arsenite results in increased abundance of Arsenic] co-treated with [manganese chloride results in increased abundance of the compound]] results in increased expression of HSF1 mRNA (PMID 39836092)
- [[sodium arsenite results in increased abundance of Arsenic] co-treated with [manganese chloride results in increased abundance of the compound]] results in increased expression of HSP90AA1 mRNA (PMID 39836092)
- [manganese chloride results in increased abundance of the compound] which results in increased expression of HSP90B1 mRNA (PMID 39836092)
- [[sodium arsenite results in increased abundance of Arsenic] co-treated with [manganese chloride results in increased abundance of the compound]] results in increased expression of HSPA13 mRNA (PMID 39836092)
- [the compound binds to N'-((2-hydroxyphenyl)carbonothioyl)pyridine-2-carbohydrazide] which results in increased expression of HSPA8 protein (PMID 16600465)
- [[sodium arsenite results in increased abundance of Arsenic] co-treated with [manganese chloride results in increased abundance of the compound]] results in increased expression of HSPA9 mRNA (PMID 39836092)
- [[sodium arsenite results in increased abundance of Arsenic] co-treated with [manganese chloride results in increased abundance of the compound]] results in decreased expression of HSPBAP1 mRNA (PMID 39836092)
- [[sodium arsenite results in increased abundance of Arsenic] co-treated with [manganese chloride results in increased abundance of the compound]] results in increased expression of HSPD1 mRNA (PMID 39836092)
- [manganese chloride results in increased abundance of the compound] which results in increased expression of HSPE1 mRNA (PMID 39836092)
- [[sodium arsenite results in increased abundance of Arsenic] co-treated with [manganese chloride results in increased abundance of the compound]] results in increased expression of HSPE1 mRNA (PMID 39836092)
- [[sodium arsenite results in increased abundance of Arsenic] co-treated with [manganese chloride results in increased abundance of the compound]] results in decreased expression of HSPG2 mRNA (PMID 39836092)
- [[sodium arsenite results in increased abundance of Arsenic] co-treated with [manganese chloride results in increased abundance of the compound]] results in increased expression of HSPH1 mRNA (PMID 39836092)
- [[sodium arsenite results in increased abundance of Arsenic] co-treated with [manganese chloride results in increased abundance of the compound]] results in decreased expression of HTR1D mRNA (PMID 39836092)
- [manganese chloride results in increased abundance of the compound] which results in decreased expression of HTT mRNA (PMID 39836092)
- [manganese chloride results in increased abundance of the compound] which results in decreased expression of HUWE1 mRNA (PMID 39836092)
- [manganese chloride results in increased abundance of the compound] which results in increased expression of HYCC1 mRNA (PMID 39836092)
- [[sodium arsenite results in increased abundance of Arsenic] co-treated with [manganese chloride results in increased abundance of the compound]] results in increased expression of HYI mRNA (PMID 39836092)
- [[sodium arsenite results in increased abundance of Arsenic] co-treated with [manganese chloride results in increased abundance of the compound]] results in increased expression of HYPK mRNA (PMID 39836092)
- [manganese chloride results in increased abundance of the compound] which results in decreased expression of ICA1L mRNA (PMID 39836092)
- [[sodium arsenite results in increased abundance of Arsenic] co-treated with [manganese chloride results in increased abundance of the compound]] results in decreased expression of ICA1L mRNA (PMID 39836092)
- [manganese chloride results in increased abundance of the compound] which results in increased expression of ICAM1 mRNA (PMID 39836092)
- [[sodium arsenite results in increased abundance of Arsenic] co-treated with [manganese chloride results in increased abundance of the compound]] results in increased expression of ICAM1 mRNA (PMID 39836092)
- [[sodium arsenite results in increased abundance of Arsenic] co-treated with [manganese chloride results in increased abundance of the compound]] results in decreased expression of ICE2 mRNA (PMID 39836092)
- [[sodium arsenite results in increased abundance of Arsenic] co-treated with [manganese chloride results in increased abundance of the compound]] results in decreased expression of ID1 mRNA (PMID 39836092)
- [[sodium arsenite results in increased abundance of Arsenic] co-treated with [manganese chloride results in increased abundance of the compound]] results in decreased expression of ID2 mRNA (PMID 39836092)
- [[sodium arsenite results in increased abundance of Arsenic] co-treated with [manganese chloride results in increased abundance of the compound]] results in decreased expression of IDH1 mRNA (PMID 39836092)
- [[sodium arsenite results in increased abundance of Arsenic] co-treated with [manganese chloride results in increased abundance of the compound]] results in increased expression of IDH3A mRNA (PMID 39836092)
- [[sodium arsenite results in increased abundance of Arsenic] co-treated with [manganese chloride results in increased abundance of the compound]] results in decreased expression of IDI1 mRNA (PMID 39836092)
- [manganese chloride results in increased abundance of the compound] which results in increased expression of IER5 mRNA (PMID 39836092)
- [manganese chloride results in increased abundance of the compound] which results in increased expression of IFI16 mRNA (PMID 39836092)
- [[sodium arsenite results in increased abundance of Arsenic] co-treated with [manganese chloride results in increased abundance of the compound]] results in increased expression of IFNLR1 mRNA (PMID 39836092)
- [[sodium arsenite results in increased abundance of Arsenic] co-treated with [manganese chloride results in increased abundance of the compound]] results in increased expression of IFRD1 mRNA (PMID 39836092)
- [[sodium arsenite results in increased abundance of Arsenic] co-treated with [manganese chloride results in increased abundance of the compound]] results in decreased expression of IFT122 mRNA (PMID 39836092)
- [[sodium arsenite results in increased abundance of Arsenic] co-treated with [manganese chloride results in increased abundance of the compound]] results in decreased expression of IFT172 mRNA (PMID 39836092)
- [manganese chloride results in increased abundance of the compound] which results in increased expression of IFT25 mRNA (PMID 39836092)
- [manganese chloride results in increased abundance of the compound] which results in decreased expression of IFT46 mRNA (PMID 39836092)
- [manganese chloride results in increased abundance of the compound] which results in increased expression of IFT57 mRNA (PMID 39836092)
- [[sodium arsenite results in increased abundance of Arsenic] co-treated with [manganese chloride results in increased abundance of the compound]] results in increased expression of IFT57 mRNA (PMID 39836092)
- [manganese chloride results in increased abundance of the compound] which results in increased expression of IFT81 mRNA (PMID 39836092)
- [[sodium arsenite results in increased abundance of Arsenic] co-treated with [manganese chloride results in increased abundance of the compound]] results in increased expression of IFTAP mRNA (PMID 39836092)
- [manganese chloride results in increased abundance of the compound] which results in decreased expression of IGBP1 mRNA (PMID 39836092)
- [[sodium arsenite results in increased abundance of Arsenic] co-treated with [manganese chloride results in increased abundance of the compound]] results in decreased expression of IGF2 mRNA (PMID 39836092)
- [manganese chloride results in increased abundance of the compound] which results in decreased expression of IGF2R mRNA (PMID 39836092)
- [[sodium arsenite results in increased abundance of Arsenic] co-treated with [manganese chloride results in increased abundance of the compound]] results in decreased expression of IGFBP3 mRNA (PMID 39836092)
- [[sodium arsenite results in increased abundance of Arsenic] co-treated with [manganese chloride results in increased abundance of the compound]] results in decreased expression of IGFBP4 mRNA (PMID 39836092)
- [[sodium arsenite results in increased abundance of Arsenic] co-treated with [manganese chloride results in increased abundance of the compound]] results in decreased expression of IGFBP5 mRNA (PMID 39836092)
- [[sodium arsenite results in increased abundance of Arsenic] co-treated with [manganese chloride results in increased abundance of the compound]] results in decreased expression of IGFBP6 mRNA (PMID 39836092)
- Acetylcysteine inhibits the reaction [[manganese chloride results in increased abundance of the compound] which results in increased phosphorylation of IKBKB protein] (PMID 34310962)
- alpha-Tocopherol inhibits the reaction [[manganese chloride results in increased abundance of the compound] which results in increased phosphorylation of IKBKB protein] (PMID 34310962)
- IkK-16 compound inhibits the reaction [[manganese chloride results in increased abundance of the compound] which results in increased phosphorylation of IKBKB protein] (PMID 34310962)
- [manganese chloride results in increased abundance of the compound] which results in increased phosphorylation of IKBKB protein (PMID 34310962)
- [[sodium arsenite results in increased abundance of Arsenic] co-treated with [manganese chloride results in increased abundance of the compound]] results in increased expression of IKZF5 mRNA (PMID 39836092)
- [manganese chloride results in increased abundance of the compound] which results in decreased expression of IL10RB mRNA (PMID 39836092)
- the compound promotes the reaction [Tetradecanoylphorbol Acetate results in increased expression of IL2 mRNA] (PMID 22561169)
- the compound promotes the reaction [Tetradecanoylphorbol Acetate results in increased expression of IL2 protein] (PMID 22561169)
- [[sodium arsenite results in increased abundance of Arsenic] co-treated with [manganese chloride results in increased abundance of the compound]] results in increased expression of IL27RA mRNA (PMID 39836092)
- [[sodium arsenite results in increased abundance of Arsenic] co-treated with [manganese chloride results in increased abundance of the compound]] results in increased expression of IL32 mRNA (PMID 39836092)
- [IL6 protein results in decreased expression of SLC30A10 mRNA] which results in decreased export of the compound (PMID 24576911)
- [IL6 protein results in decreased expression of SLC30A10 protein] which results in decreased export of the compound (PMID 24576911)
- IL6 protein results in increased uptake of the compound (PMID 24576911)
- [manganese chloride results in increased abundance of the compound] which results in increased expression of IL6 mRNA (PMID 39836092)
- [manganese chloride results in increased abundance of the compound] which results in increased expression of IL7R mRNA (PMID 39836092)
- [[sodium arsenite results in increased abundance of Arsenic] co-treated with [manganese chloride results in increased abundance of the compound]] results in increased expression of IL7R mRNA (PMID 39836092)
- [manganese chloride results in increased abundance of the compound] which results in decreased expression of ILF2 mRNA (PMID 39836092)
- [[sodium arsenite results in increased abundance of Arsenic] co-treated with [manganese chloride results in increased abundance of the compound]] results in decreased expression of ILF2 mRNA (PMID 39836092)
- [manganese chloride results in increased abundance of the compound] which results in increased expression of IMMP1L mRNA (PMID 39836092)
- [[sodium arsenite results in increased abundance of Arsenic] co-treated with [manganese chloride results in increased abundance of the compound]] results in increased expression of IMMP1L mRNA (PMID 39836092)
- [manganese chloride results in increased abundance of the compound] which results in increased expression of IMP3 mRNA (PMID 39836092)
- [[sodium arsenite results in increased abundance of Arsenic] co-treated with [manganese chloride results in increased abundance of the compound]] results in increased expression of IMP3 mRNA (PMID 39836092)
- [[sodium arsenite results in increased abundance of Arsenic] co-treated with [manganese chloride results in increased abundance of the compound]] results in increased expression of IMP4 mRNA (PMID 39836092)
- [manganese chloride results in increased abundance of the compound] which results in increased expression of IMPA1 mRNA (PMID 39836092)
- [[sodium arsenite results in increased abundance of Arsenic] co-treated with [manganese chloride results in increased abundance of the compound]] results in increased expression of IMPA1 mRNA (PMID 39836092)
- [[sodium arsenite results in increased abundance of Arsenic] co-treated with [manganese chloride results in increased abundance of the compound]] results in decreased expression of IMPA2 mRNA (PMID 39836092)
- [[sodium arsenite results in increased abundance of Arsenic] co-treated with [manganese chloride results in increased abundance of the compound]] results in increased expression of IMPACT mRNA (PMID 39836092)
- [[sodium arsenite results in increased abundance of Arsenic] co-treated with [manganese chloride results in increased abundance of the compound]] results in decreased expression of ING3 mRNA (PMID 39836092)
- [[sodium arsenite results in increased abundance of Arsenic] co-treated with [manganese chloride results in increased abundance of the compound]] results in decreased expression of ING4 mRNA (PMID 39836092)
- [[sodium arsenite results in increased abundance of Arsenic] co-treated with [manganese chloride results in increased abundance of the compound]] results in decreased expression of INHBB mRNA (PMID 39836092)

Compound: Manganese (MeSH D008345)
